N-acetylneuraminate degradation in Escherichia coli (strain K12 / DH10B)

Class: Amino-sugar metabolism

Sub-pathway: D-fructose 6-phosphate from N-acetylneuraminate
Step 1 of 5: N-acetylneuraminate lyase, gene nanA (ECDH10B_3402), UniProt B1XHJ8, EC 4.1.3.3
  aceneuramate = aldehydo-N-acetyl-D-mannosamine + pyruvate [RHEA:23296]
  Location: Cytoplasm
  Function: Catalyzes the reversible aldol cleavage of N-acetylneuraminic acid (sialic acid; Neu5Ac) to form pyruvate and N-acetylmannosamine (ManNAc) via a Schiff base intermediate.
  Evidence for the pathway: by sequence model
Step 2 of 5: N-acetylmannosamine kinase, gene nanK (ECDH10B_3399), UniProt B1XHJ5, EC 2.7.1.60
  an N-acyl-D-mannosamine + ATP = an N-acyl-D-mannosamine 6-phosphate + ADP + H(+) [RHEA:23832]
  Evidence for the pathway: by sequence model
Step 3 of 5: N-acetylmannosamine-6-phosphate 2-epimerase, gene nanE (ECDH10B_3400), UniProt B1XHJ6, EC 5.1.3.9
  an N-acyl-D-mannosamine 6-phosphate => an N-acyl-D-glucosamine 6-phosphate [RHEA:23932]
  aldehydo-N-acetyl-D-mannosamine 6-phosphate => N-acetyl-D-glucosamine 6-phosphate [RHEA:25257]
  Function: Epimerase involved in the degradation of sialic acid. Converts N-acetylmannosamine-6-phosphate (ManNAc-6-P) to N-acetylglucosamine-6-phosphate (GlcNAc-6-P).
  Evidence for the pathway: by sequence model
Step 5 of 5: Glucosamine-6-phosphate deaminase, gene nagB (ECDH10B_0743), UniProt B1X6L1, EC 3.5.99.6
  alpha-D-glucosamine 6-phosphate + H2O = beta-D-fructose 6-phosphate + NH4(+) [RHEA:12172]
  Regulation: Allosterically activated by N-acetylglucosamine 6-phosphate (GlcNAc6P).
  Evidence for the pathway: by sequence model
